# Thyroid gland
Organism: Homo sapiens
Source: UniProt tissue, tissue

Members (66):
1. 2, ADGRG1, AGR2, AIFM3, ANGPTL1, ARHGEF5, BCAS3, C4A, C4B, CCL21, DDR1, DUOXA1, DYM, ESRRG, GADD45GIP1, GALNT10, GALNT12, GALNT15, GLYATL2, HAMP, HMBOX1, HMGN3, IRF2BPL, IYD, KCNK15, KLHL5, KLK15, LRP1B, MAL2, MAPK8IP2, MOB1A, MOB1B, MTMR4, MTRNR2L10, MYOT, NMUR2, NOL7, NPHP1, NPNT, NUCKS1, OSBPL3, PAX8, PDE10A, PI15, POU5F1B, PROKR1, PROKR2, PROM2, PRSS22, PTK7
2. RILP, S100A16, SELENOF, SLC26A7, SLC39A14, SLC51A, SLC51B, SPDYA, STK33, SULT1C2, SVIL, TBC1D4, TG, TMEM9, TRIB1, ZNF71